MNXR156884: Exchange of Lipoamide

Reaction: (R)-lipoamide (MNXM1024) [side 1] = (R)-lipoamide (MNXM1024) [side 2]
Mass and charge balanced. Transport between compartments.
Compounds:
- (R)-lipoamide (MNXM1024; chebi:83094), C8H15NOS2, charge 0, SMILES NC(=O)CCCC[C@@H]1CCSS1

The same reaction in each source database:
- BiGG EX_lpam_e (Exchange of Lipoamide): Lipoamide C8H15NOS2 [model boundary] = Lipoamide C8H15NOS2 [extracellular]
- BiGG LPAMt_c (Lipoamide transport from the mitochondria to the cytosol): Lipoamide C8H15NOS2 [cytosol] = Lipoamide C8H15NOS2 [mitochondrion]
- BiGG LPAMt_h (Lipoamide transport from the cytosol to the chloroplast): Lipoamide C8H15NOS2 [chloroplast] = Lipoamide C8H15NOS2 [cytosol]
